IKBKG (inhibitor of kappa light polypeptide gene enhancer in B-cells, kinase gamma)
Signalling relations curated in SPIKE. Organism: Homo sapiens.

Member of: IKK (complex); TNFR-Signalosome (complex); PARP1-Signalosome (complex)
Upstream: PIDD1 activates (+) IKBKG by physical interaction [Janssens 2005, PMID 16360037]
Upstream: TNIP1 activates (+) the regulation of IKK by TNFAIP3 by physical interaction, acting on IKBKG [Mauro 2006, PMID 16684768]
Upstream: BCL10 activates (+) IKBKG [Zhou 2004, PMID 14695475]
Upstream: ATR inhibits (-) IKBKG by physical interaction. Both ATM and ATR bind NEMO through their FAT domain and compete to interact with the same domain of NEMO, however only ATM phosphorylates
NEMO on S85. Thus activated ATR represses ATM-dependent NF-kB activation. [Sabatel 2011, PMID 21872579]
Upstream: ATM activates (+) IKBKG by phosphorylation [Wu 2006, PMID 16497931]
Upstream: TNFAIP3 inhibits (-) IKBKG by deubiqitination [Hinz 2010, PMID 20932475]
Upstream: PRKN activates (+) IKBKG by ubiquitination [Shifera 2010, PMID 20301198]
Upstream: MAP3K7 activates (+) IKBKG by phosphorylation [Shinohara 2005, PMID 16301747]
Upstream: HSP90 activates (+) IKBKG by physical interaction [Shifera 2010, PMID 20301198] [Salminen 2008, PMID 18282612]
Upstream: PIAS4 activates (+) IKBKG by sumoylation [Hinz 2010, PMID 20932475] [Stilmann 2009, PMID 19917246] [Shifera 2010, PMID 20301198]
Upstream: CYLD inhibits (-) IKBKG by deubiqitination [Kovalenko 2003, PMID 12917691] [Hinz 2010, PMID 20932475]
Upstream: BIRC2 activates (+) IKBKG by ubiquitination [Tang 2003, PMID 12867425] [Jin 2009, PMID 19223549] [Shifera 2010, PMID 20301198]
Downstream: IKBKG activates (+) IKK by physical interaction, acting on IKBKB. complex formation and the later phosphorilation of IKB and activation of nf-kb [Kruyt 2008, PMID 18329793]
Interacts with: XPO1 (Y2H) [PMID 14743216, 17145710]; VIM (Y2H) [PMID 14743216, 17145710]; VARS1 (Y2H) [PMID 14743216, 17145710]; PARP1 (Y2H) [PMID 14743216, 17145710]; UBB (IP) [PMID 16189514]; UBC (IP) [PMID 14743216]; MAP4K4 [PMID 14743216]; HSP90AB1 (Y2H) [PMID 14743216, 17145710]; RANBP9 [PMID 14743216]; SMC4 (Y2H) [PMID 14743216, 17145710]; LRPPRC (Y2H) [PMID 14743216, 17145710]; TRIM28 (Y2H) [PMID 14743216, 17145710]; HDC [PMID 14743216]; SNAP91 [PMID 14743216]; EPPK1 (Y2H) [PMID 14743216, 17145710]; TANK (IP) [PMID 16189514]; EPAS1 [PMID 15653678]; CYLD [PMID 12917691]; HSPA5 (Y2H) [PMID 14743216, 17145710]; F7 (Y2H) [PMID 14743216, 17145710]; SLC25A5 (Y2H) [PMID 14743216, 17145710]; SLC25A6 (Y2H) [PMID 14743216, 17145710]; HSPA8 (Y2H) [PMID 14743216, 17145710]; DYNC1H1 (Y2H) [PMID 14743216, 17145710]; RPAIN (IP) [PMID 14653779]
Interacts with: USO1 [PMID 14743216]; MYL12A (IP) [PMID 14743216]; DBN1 (Y2H) [PMID 14743216, 17145710]; FASN (IP) [PMID 14743216]; DAP3 (Y2H) [PMID 14743216, 17145710]; TUBA1A [PMID 14743216]; CDC37 (Y2H) [PMID 14743216, 17145710]; CHUK (Y2H) [PMID 9751060, 14743216, 17145710, 17244613]; HSP90AA1 (IP) [PMID 14743216, 16189514]; MYO1D (Y2H) [PMID 14743216, 17145710]; MYO6 (Y2H) [PMID 14743216, 17145710]; MYH10 (Y2H) [PMID 14743216, 17145710]; MYH9 (Y2H) [PMID 14743216, 17145710]; MYL6 (Y2H) [PMID 14743216, 17145710]; MYO1C (Y2H) [PMID 14743216, 17145710]; RNF34 [PMID 14743216]; TUBA4B (Y2H) [PMID 14743216, 17145710]; CAMK2D [PMID 14743216]; MSH2 (Y2H) [PMID 14743216, 17145710]; PIAS4 (IP) [PMID 20301198]; IKBKB (Y2H) [PMID 9751060, 14743216, 17145710]; TUBA3C (Y2H) [PMID 14743216, 17145710]; TTK [PMID 14743216]; SFXN1 (Y2H) [PMID 14743216, 17145710]; LIMA1 (Y2H) [PMID 14743216, 17145710]
Interacts with: COPA (Y2H) [PMID 14743216, 17145710]; ACTB (Y2H) [PMID 17145710]; CIP2A [PMID 14743216]; NFKB1 [PMID 14743216]; NFKB2 (Y2H) [PMID 14743216, 17145710]; NFKBIE (Y2H) [PMID 14743216, 17145710]; NFKBIA (Y2H) [PMID 14743216, 17145710]; NFKBIB (Y2H) [PMID 14743216, 17145710]; TNFAIP3 [PMID 10755617, 11389905]; UTP20 (Y2H) [PMID 14743216, 17145710]; TNFRSF1A (IP) [PMID 16189514]; ECPAS [PMID 14743216]; TBCD [PMID 14743216]; MAP3K7 (IP) [PMID 17363973]; IPO9 (Y2H) [PMID 14743216, 17145710]; HSPD1 (Y2H) [PMID 14743216, 17145710]; IGHG1 (Y2H) [PMID 14743216, 17145710]; ATP5F1B (Y2H) [PMID 14743216, 17145710]; IPO7 (Y2H) [PMID 14743216, 17145710]; SMC2 (Y2H) [PMID 14743216, 17145710]; CARD11 (IP) [PMID 17363905, 19118383]; GCN1 (Y2H) [PMID 14743216, 17145710]; TRAF3IP2 (IP) [PMID 16189514]; LARS1 (Y2H) [PMID 14743216, 17145710]; SRC (Y2H) [PMID 17145710]
Interacts with: ATG16L1 (Y2H) [PMID 14743216, 17145710]; IGHG3 (Y2H) [PMID 14743216, 17145710]; MALT1 (IP) [PMID 17948050]; TUBA8 (Y2H) [PMID 14743216, 17145710]; SET (Y2H) [PMID 14743216, 17145710]; ATRIP (IP) [PMID 18583959]; CARD8 [PMID 11551959]; MAP3K3 (Y2H) [PMID 14743216, 17145710]; RPS27L (IP) [PMID 14743216]; USP18 (Y2H) [PMID 14743216, 17145710]; CREBBP (Y2H) [PMID 17145710]; XPO7 (Y2H) [PMID 14743216, 17145710]; HNRNPU (Y2H) [PMID 14743216, 17145710]; TBK1 (Y2H) [PMID 14743216, 17145710]; ESYT1 (Y2H) [PMID 14743216, 17145710]; SQSTM1 (IP) [PMID 16874300]; MAP3K14 (IP) [PMID 14743216, 16189514]; DDX3X [PMID 18636090]; RPL23 (Y2H) [PMID 14743216, 17145710]; DDB1 (Y2H) [PMID 14743216, 17145710]; CSN3 (Y2H) [PMID 11418127]; EEF1A2 (Y2H) [PMID 14743216, 17145710]; RIPK2 (IP) [PMID 10880512, 16189514]; MCM7 (Y2H) [PMID 14743216, 17145710]; MARS1 (Y2H) [PMID 14743216, 17145710]
Interacts with: BCAR1 [PMID 14743216]; CAD (Y2H) [PMID 14743216, 17145710]; ATM (IP) [PMID 18583959]; TXLNA (Y2H) [PMID 14743216, 17145710]; HSPA1A (IP) [PMID 14743216, 16713569]; RACK1 (Y2H) [PMID 14743216, 17145710]; BCL10 (IP) [PMID 17363905]; IARS1 (Y2H) [PMID 14743216, 17145710]; FLNA (Y2H) [PMID 14743216, 17145710]; LRRC26 [PMID 14743216]; IDH3A (Y2H) [PMID 14743216, 17145710]; HSPA9 (Y2H) [PMID 14743216, 17145710]; PSMD13 (Y2H) [PMID 14743216, 17145710]; HSPA1L (Y2H) [PMID 14743216, 17145710]; FAS [PMID 14743216]; POP5 [PMID 14743216]; GOLGA3 (Y2H) [PMID 14743216, 17145710]; ATR (IP) [PMID 18583959]; TUBB [PMID 14743216]; RARS1 (Y2H) [PMID 14743216, 17145710]; XPO5 [PMID 14743216]; IGHM (Y2H) [PMID 17145710]; RPLP0 (Y2H) [PMID 14743216, 17145710]; RPL11 (IP) [PMID 14743216]; TUBB4A (IP) [PMID 14743216]
Interacts with: RPS15A (Y2H) [PMID 14743216, 17145710]; RPS16 (Y2H) [PMID 14743216, 17145710]; RPS20 (Y2H) [PMID 14743216, 17145710]; RPS27 (Y2H) [PMID 14743216, 17145710]; RPS27A [PMID 14743216]; RPLP2 (Y2H) [PMID 14743216, 17145710]; CAPZA1 (Y2H) [PMID 14743216, 17145710]; RPN1 (Y2H) [PMID 14743216, 17145710]; RPS3 (Y2H) [PMID 14743216, 17145710]; RPS3A (Y2H) [PMID 14743216, 17145710]; RPS5 (Y2H) [PMID 14743216, 17145710]; RPS14 (Y2H) [PMID 14743216, 17145710]; RPS10 (Y2H) [PMID 14743216, 17145710]; CLTC (Y2H) [PMID 14743216, 17145710]; HSP90 [PMID 14743216, 20301198]; SENP6 [PMID 14743216]; ACTG1 [PMID 14743216]; RNF11 (IP) [PMID 15231748, 16189514]; CALM3 (IP) [PMID 14743216]; TIMM50 [PMID 14743216]; IKBKG [PMID 14743216]; IKBKG [PMID 14743216]; CSE1L (Y2H) [PMID 14743216, 17145710]; KIF5B (Y2H) [PMID 14743216, 17145710]; TNIP2 [PMID 14653779]
Interacts with: HSPA6 (Y2H) [PMID 14743216, 17145710]; NCOA1 (IP) [PMID 15749833]; RIPK1 [PMID 10755617, 10880512]; ITGA9 [PMID 14743216]; COPS3 (IP) [PMID 16189514]; YWHAZ (Y2H) [PMID 14743216, 17145710]; TRPC4AP (IP) [PMID 16189514]; CCAR1 (Y2H) [PMID 14743216, 17145710]; GART (Y2H) [PMID 14743216, 17145710]; PRIM1 [PMID 14743216]; ZFAND5 (IP) [PMID 16189514]; ATP5PO (Y2H) [PMID 14743216, 17145710]; PPP1CB (Y2H) [PMID 14743216, 17145710]; PPP1CC (Y2H) [PMID 14743216, 17145710]; PPM1B (IP) [PMID 16189514]; CANX (Y2H) [PMID 14743216, 17145710]; PRKDC (Y2H) [PMID 14743216, 17145710]; NCOA3 (Y2H) [PMID 11971985, 17145710]